Koduru2022 - Lactobacillus fermentum ATCC 14931 (BioModels MODEL2210190004): Lipoteichoic acid biosynthesis
Organism: Limosilactobacillus fermentum ATCC 14931
5 reactions and 12 genes.

1. LTA lump reaction, EC 2.7.8.18
   sn-Glycerol 3-phosphate + 15 H2O + 0.015 pgp_LFE => 0.015 dag_LFE + glycp_16  (cytoplasm)
   Genes: COBRAProtein551 or COBRAProtein23 or COBRAProtein550

2. 1,2-diacylglycerol 3-glucosyltransferase (LPL specific), EC 2.4.1.157
   0.01 dag_LFE + 2 UDPglucose => 0.01 dgdag_LFE + 2 H+ + 2 UDP  (cytoplasm)
   Genes: COBRAProtein14 and COBRAProtein15

3. Lipoteichoic acid synthase (LPL specific), EC 2.7.8.20
   0.01 dgdag_LFE + 0.25 pg_LFE => 0.01 LTA_LFE + 0.25 dag_LFE  (cytoplasm)
   Genes: COBRAProtein23

4. D-Alanine lipoteichoic acid ligase, EC 6.3.2.16
   0.01 LTA_LFE + 25 D-Alanine + 25 ATP => 0.01 LTAala_LFE + 25 ADP + 25 Phosphate  (cytoplasm)
   Genes: (COBRAProtein167 and COBRAProtein166 and COBRAProtein165 and COBRAProtein164 and COBRAProtein168) or (COBRAProtein167 and COBRAProtein166 and COBRAProtein164 and COBRAProtein168)

5. Glucose lipoteichoic acid ligase
   0.01 LTA_LFE + 25 UDPglucose => 0.01 LTAglc_LFE + 25 H+ + 25 UDP  (cytoplasm)
   Genes: COBRAProtein255 or COBRAProtein254

Genes: COBRAProtein14, COBRAProtein15, COBRAProtein23, COBRAProtein167, COBRAProtein166, COBRAProtein165, COBRAProtein164, COBRAProtein168, COBRAProtein255, COBRAProtein254, COBRAProtein551, COBRAProtein550